Pathway figure: CHC biosynthetic pathway (adapted from )
Paper: Isolation and transcriptomic analysis of Anopheles gambiae oenocytes enables the delineation of hydrocarbon biosynthesis. Linda Grigoraki, et al. eLife. 2020;9:e58019. PMC7351493, F2
Text mining of the figure suggests these Homo sapiens genes: FAS, STAB2

Caption: Gene families implicated in the pathway (propionyl-synthetases, fatty acid synthases FAS, elongases, desaturases, fatty acid reductases and decarbonylases) are depicted in blue boxes. The chemical structure of the two precursor molecules of the pathway (Acetyl-CoA and Propionyl-CoA) is shown, as well as the chemical structure of the product of each step of the pathway. Candidate genes for each step of the pathway, with enriched expression in An. gambiae oenocytes, are listed on the left. Genes with an asterisk are members of the Cyp4G16 correlation network (). *Note that the epicuticle forms a much thinner layer compared to the procuticle and that its thickness has been enlarged in the image to show the presence of the CHCs.
